Interactions of Methoxyacetic Acid with Androgen Receptor
Interactions of Methoxyacetic Acid with Androgen Receptor. Gargi Bagchi, et al. Toxicol Appl Pharmacol. ;238(2):101-110. PMC2742301, F7

The broad range tyrosine kinase inhibitor AG18 blocks the potentiation of AR transcription by MAA. Activation of tyrosine kinase(s) at the cell surface, or elsewhere in the cell, leads to the activation of multiple intracellular signaling pathways, including the ERK MAP kinase pathway (left) and PI3 kinase signaling (right). MAA treatment activates phosphoryation of the MAP kinase ERK1 and ERK2, however, inhibition of this pathway using the MEK inhibitor U0126 does not block MAA-induced AR potentiation. In contrast, inhibition of PI3 kinase signaling using LY294002 blocks the enhancement of AR transcriptional activity by MAA. The detailed mechanism whereby PI3 kinase causes super-activation of AR (AR*) is unknown but could involve the serine/threonine protein kinase Akt (a common target of PI3 kinase), leading to downstream effects such as an increase in coactivator binding or chromatin modifications associated with an increase in AR transcriptional output.
